Regulon: ethR regulon
Organism: Mycobacterium tuberculosis H37Rv
Source: Abasy Atlas
Regulator gene: HTH-type transcriptional repressor EthR

Activated targets (1):
- ethR, HTH-type transcriptional repressor EthR: weak evidence

Repressed targets (1):
- ethA, monooxygenase EthA: weak evidence

Targets with no stated sign (20):
- Rv2452c, hypothetical protein: weak evidence
- ald, L-alanine dehydrogenase: weak evidence
- mazF1, toxin MazF1: weak evidence
- vapB19, antitoxin VapB19: weak evidence
- Rv1986, amino-acid transporter: weak evidence
- mazE1, antitoxin MazE1: weak evidence
- Rv2779c, Lrp/AsnC family transcriptional regulator: weak evidence
- mce3R, transcriptional repressor Mce3R: weak evidence
- PE22, PE family protein PE22: weak evidence
- Rv1116, hypothetical protein: weak evidence
- Rv2307B, glycine-rich protein: weak evidence
- Rv3747, hypothetical protein: weak evidence
- pks11, chalcone synthase: weak evidence
- Rv1572c: weak evidence
- cyp130, cytochrome P450 Cyp130: weak evidence
- lat, L-lysine-epsilon aminotransferase: weak evidence
- Rv3269, hypothetical protein: weak evidence
- wag31, cell wall synthesis protein Wag31: weak evidence
- PE34, PE family protein PE34: weak evidence
- Rv1573, phage protein: weak evidence
